Receptor: CEACAM3
Organism: Homo sapiens
Protein name: Cell adhesion molecule CEACAM3

Ligands in cell-cell communication lists:
1. CEACAM5 (Cell adhesion molecule CEACAM5): listed by Cellinker (via LIANA), NicheNet v2
2. CEACAM7 (Cell adhesion molecule CEACAM7): listed by NicheNet v2